Pathway figure: Speculative model for how Vps74 regulates stress responses through the Tor1/2 and Mtl1 pathways
Paper: Vps74 Connects the Golgi Apparatus and Telomeres in Saccharomyces cerevisiae. Joana Rodrigues, et al. G3 (Bethesda). 2018 May;8(5):1807-1816. PMC5940170, F7
Candidate Homo sapiens genes, from OCR of the figure and alias matching: GOLPH3, STN1, MID2

Caption: Speculative model for how Vps74 regulates stress responses through the Tor1/2 and Mtl1 pathways. Model for the possible role of Vps74 regulating gene transcription and protein levels in response to stress. (a) We suggest that Vps74 is important for the function of the mannosyltransferases Pmt1 and Pmt2 by helping recruit them to Golgi. (b) Pmt1 and Pmt2 mediate O-mannosylation of the transmembrane receptors Wsc1-3, Mid2 and Mtl1 (; ; ). Mannosylated Wsc1-3, Mid2 and Mtl1 are delivered to cytoplasmic membrane. (c) O-mannosylation of transmembrane receptors is important for proper activation of the Pkc1-Bck1-Mkk1/2-Mpk1 stress response cascade pathway Mtl1 (; ; ). The Pkc1-Bck1-Mkk1/2-Mpk1 cascade pathway promotes transcriptional changes and Mpk1 was shown to promote telomere silencing, transcription modulation and proteasome homeostasis (; ; ; ). (d) Data from mammalian cells showed that GOLPH3 (Vps74 human ortholog) promotes mTor (Tor1/2 in yeast) activation (; ; ; ; ). The Tor pathway modulates gene transcription and protein translation in response to nutrient availability and cellular stresses.
